Subunit: ATAT1
Organism: Homo sapiens

Complexes listed under this subunit:
1. ATAT1 x2 [PDB; PDB:4b5p]